MNXR164293: reaction in the MetaNetX namespace

Reaction: an apo-methylmalonyl-CoA mutase (MNXM1089675) + adenosylcob(III)alamin-[corrinoid adenosyltranferase] (MNXM743792) = a [corrinoid adenosyltransferase] (MNXM1089719) + adenosylcobalamin-[methylmalonyl-CoA mutase] (MNXM743793)
Not balanced or not checked.

The same reaction in each source database:
- MetaCyc RXN-19364: adenosylcob(III)alamin-[corrinoid adenosyltranferase] + an apo-methylmalonyl-CoA mutase + H+ => adenosylcobalamin-[methylmalonyl-CoA mutase] + a [corrinoid adenosyltransferase]
